UBALD2
Organism: Homo sapiens
Identifier: Q8IYN6
Protein name: UBA-like domain-containing protein 2

Regulation collected from pathway and interaction resources:
FOXP3 (Forkhead box protein P3) regulates transcription of UBALD2 [HTRIdb; PMID 20554955]